LEGNAIOLI_TOC1-2_DN
Arabidopsis thaliana, PlantGSEA

Downregulated in toc1-2 samples (Table S2 PubmedID:19816401)

Despite our increasing knowledge on the transcriptional networks connecting abscisic acid (ABA) signalling with the circadian clock, the molecular nodes in which both pathways converge to translate the environmental information into a physiological response are not known. Here, we provide evidence of a feedback mechanism linking the circadian clock with plant responses to drought. A key clock component (TOC1, timing of CAB expression 1) binds to the promoter of the ABA-related gene (ABAR/CHLH/GUN5) and controls its circadian expression. TOC1 is in turn acutely induced by ABA and this induction advances the phase of TOC1 binding and modulates ABAR circadian expression. Moreover, the gated induction of TOC1 by ABA is abolished in ABAR RNAi plants suggesting that the reciprocal regulation between ABAR and TOC1 expression is important for sensitized ABA activity. Genetic studies with TOC1 and ABAR over-expressing and RNAi plants showed defective responses to drought, which support the notion that clock-dependent gating of ABA function is important for cellular homeostasis under dry environments

Authors: Liming Lai and Xijin Ge
Collection: Literature

Genes (75):
- AtMT4b (Plant EC metallothionein-like protein, family 15)
- TIP3;1 (Aquaporin-like superfamily protein)
- COL9 (CONSTANS-like 9)
- AT1G61097 (uncharacterized protein)
- BOA (Homeodomain-like superfamily protein)
- AT4G16146 (cAMP-regulated phosphoprotein 19-related protein)
- AT1G25230 (Calcineurin-like metallo-phosphoesterase superfamily protein)
- AT5G11070 (uncharacterized protein)
- AT4G34950 (Major facilitator superfamily protein)
- CYP96A5 (cytochrome P450, family 96, subfamily A, polypeptide 5)
- AT5G45690 (histone acetyltransferase (DUF1264))
- PAP85 (cupin family protein)
- AT3G61160 (Protein kinase superfamily protein)
- HIS1-3 (histone H1-3)
- AIRP2 (RING/U-box superfamily protein)
- AT1G64590 (NAD(P)-binding Rossmann-fold superfamily protein)
- AT3G26880 (Plant self-incompatibility protein S1 family)
- GDU3 (glutamine dumper 3)
- AT5G22460 (alpha/beta-Hydrolases superfamily protein)
- AT4G08530 (non-specific lipid-transfer-like protein)
- AT4G29270 (HAD superfamily, subfamily IIIB acid phosphatase)
- MES10 (methylesterase)
- AT2G22420 (Peroxidase superfamily protein)
- FAD2 (fatty acid desaturase 2)
- AT3G24240 (Leucine-rich repeat receptor-like protein kinase family protein)
- GEA6 (Stress induced protein)
- C/VIF1 (cell wall / vacuolar inhibitor of fructosidase 1)
- THIC (thiaminC)
- BBX8 (B-box type zinc finger protein with CCT domain-containing protein)
- MLP329 (MLP-like protein 329)
- AT4G25250 (Plant invertase/pectin methylesterase inhibitor superfamily protein)
- ACR9 (ACT domain-containing protein)
- FRK1 (FLG22-induced receptor-like kinase 1)
- AT1G72100 (late embryogenesis abundant domain-containing protein / LEA domain-containing protein)
- OZF1 (CCCH-type zinc finger family protein)
- GATA4 (GATA transcription factor 4)
- AT5G45310 (coiled-coil protein)
- AT4G12290 (Copper amine oxidase family protein)
- AT1G07050 (CCT motif family protein)
- ZFP4 (zinc finger protein 4)
- AT5G57655 (xylose isomerase family protein)
- AT4G11210 (Disease resistance-responsive (dirigent-like protein) family protein)
- AT4G12545 (Bifunctional inhibitor/lipid-transfer protein/seed storage 2S albumin superfamily protein)
- AT3G53040 (late embryogenesis abundant protein, putative / LEA protein)
- SYP23 (syntaxin of plants 23)
- AT3G15670 (Late embryogenesis abundant protein (LEA) family protein)
- CER1 (Fatty acid hydroxylase superfamily)
- AT1G21670 (DPP6 amino-terminal domain protein)
- AT2G16005 (MD-2-related lipid recognition domain-containing protein)
- AT4G14270 (polyadenylate-binding protein interacting protein)
- AT2G15440 (polysaccharide biosynthesis protein (DUF579))
- GASA3 (GAST1 protein homolog 3)
- MEE14 (maternal effect embryo arrest 14)
- AT2G42900 (Plant basic secretory protein (BSP) family protein)
- HPL1 (hydroperoxide lyase 1)
- AT2G21820 (seed maturation protein)
- AT4G32340 (Tetratricopeptide repeat (TPR)-like superfamily protein)
- AT4G25580 (CAP160 protein)
- AT3G48510 (AtIII18x5-like protein)
- NF-YB2 (nuclear factor Y, subunit B2)
- E12A11 (PEBP (phosphatidylethanolamine-binding protein) family protein)
- DCL3 (dicer-like 3)
- PID (Protein kinase superfamily protein)
- AT3G45680 (Major facilitator superfamily protein)
- LOG2 (RING/U-box superfamily protein)
- CRU3 (cruciferin 3)
- AT1G75870 (uncharacterized protein)
- AT5G56040 (Leucine-rich receptor-like protein kinase family protein)
- AT5G11550 (ARM repeat superfamily protein)
- AT4G11211 (uncharacterized protein)
- AT1G30260 (galactosyltransferase family protein)
- RVE2 (Homeodomain-like superfamily protein)
- IAA32 (indole-3-acetic acid inducible 32)
- OLEO2 (oleosin 2)
- AT4G14096 (F-box/RNI-like superfamily protein)
